A KEGG ortholog group

## Functional classification
  KEGG Orthology (KO) > Brite Hierarchies > Protein families: genetic information processing > Transcription factors
  Transcription factors > Eukaryotic type > Zinc finger > Cys2His2 Snail

This ortholog is insulinoma-associated protein.
KEGG ortholog K25795
Symbol: INSM

## Genes in model organisms
  Homo sapiens (human): INSM1, INSM2
  Mus musculus (house mouse): Insm1, Insm2
  Drosophila melanogaster (fruit fly): nerfin-2, nerfin-1
  Caenorhabditis elegans (nematode): egl-46
  Rattus norvegicus (rat): Insm1, Insm2
  Danio rerio (zebrafish): insm1b, insm1a, insm2

## References
  Liu WD et al. INSM1 functions as a transcriptional repressor of the neuroD/beta2 gene through the recruitment of cyclin D1 and histone deacetylases. Biochem J 397:169-77 (2006) doi:10.1042/BJ20051669
  Tortorici M et al. Protein recognition by short peptide reversible inhibitors of the chromatin-modifying LSD1/CoREST lysine demethylase. ACS Chem Biol 8:1677-82 (2013) doi:10.1021/cb4001926
  Cai T et al. Expression of insulinoma-associated 2 (INSM2) in pancreatic islet cells is regulated by the transcription factors Ngn3 and NeuroD1. Endocrinology 152:1961-9 (2011) doi:10.1210/en.2010-1065
